MNXR139962: alpha-amylase

Reaction: D-maltose + glucose = starch + H2O
Not balanced or not checked.
Compounds:
- D-maltose (MNXM1106000; chebi:17306), C12H22O11, charge 0, SMILES OC[C@H]1O[C@H](O[C@H]2[C@H](O)[C@@H](O)C(O)O[C@@H]2CO)[C@H](O)[C@@H](O)[C@@H]1O
- glucose (MNXM7381; metacycM:Glucose), C6H12O6, charge 0, SMILES OCC1OC(O)[C@H](O)[C@@H](O)[C@@H]1O
- starch (MNXM725911; metacycM:Starch)
- H2O (WATER; mnx:WATER), H2O, charge 0, SMILES [H]O[H]
EC numbers: 3.2.1.1 (alpha-amylase)

The same reaction in each source database:
- MetaCyc 3.2.1.1-RXN: starch + H2O => maltose + glucose
